Relations of Homo sapiens PGLYRP3 in Comparative Toxicogenomics Database, through Pathway Commons
This database curates links between chemicals and genes. Its gene-to-gene pairs are inferred by rule, often only because both genes are linked to the same chemical, so the cited papers may not show a direct effect.

PGLYRP3 is affected by 2,3,7,8-tetrachlorodibenzodioxine [PMID 23152189]; CGP 52608 [PMID 28238834]; Lactic Acid [PMID 30851411]; Selenium [PMID 21481475]; benzo[a]pyrene [PMID 27901495]; cadmium atom [PMID 21481475]; lead(0) [PMID 19921347]; paracetamol [PMID 26690555]; propanal [PMID 26079696]; sodium arsenite [PMID 34032870].
PGLYRP3 is in a complex with RORA.